TGFBR complex+phosphate+phosphate

Organism: Homo sapiens
Cofactors: Phosphate, Phosphate

Subunits:
TGF-beta receptor type-1 (TGFBR1, UniProt P36897), EC 2.7.11.30. On ligand binding, forms a receptor complex consisting of two type II and two type I transmembrane serine/threonine kinases. Type II receptors phosphorylate and activate type I receptors which autophosphorylate, then bind and activate SMAD transcriptional regulators. Receptor for TGF-beta
TGF-beta receptor type-2 (TGFBR2, UniProt P37173), EC 2.7.11.30. On ligand binding, forms a receptor complex consisting of two type II and two type I transmembrane serine/threonine kinases. Type II receptors phosphorylate and activate type I receptors which autophosphorylate, then bind and activate SMAD transcriptional regulators. Receptor for TGF-beta
Transforming growth factor beta receptor type 3 (TGFBR3, UniProt Q03167). Binds to TGF-beta. Could be involved in capturing and retaining TGF-beta for presentation to the signaling receptors.

Reactions it takes part in:
TGFBR complex+phosphate+phosphate + TGFB complex => SMAD3-Phosphate complex
[TGFB complex:TGFBR complex+phosphate+phosphate] => SMAD3-Phosphate complex